Target: LIG4+XRCC4
Organism: Homo sapiens
Identifier: complex of P49917_Q13426

Regulation collected from pathway and interaction resources:
NHEJ1 (Non-homologous end-joining factor 1) activates LIG4+XRCC4 [SIGNOR; PMID 25661488]

Intercellular roles and location: intracellular